Synaptic Long-Term Potentiation: Genes differentially expressed in the NAC of LE vs
Strain differences in the gating-disruptive effects of apomorphine: Relationship to gene expression in nucleus accumbens signaling pathways. Paul D. Shilling, et al. Biol Psychiatry. ;63(8):748-758. PMC2771724, F4

Synaptic Long-Term Potentiation: Genes differentially expressed in the NAC of LE vs. SD rats are significantly over represented in the synaptic long-term potentiation pathway. In LE rats, genes that represent the ionotropic AMPA (Gria1) and NMDA (Grin2b) classes of glutamate receptors exhibit significantly higher mRNA expression levels (red-filled shapes) compared to SD rats, as do CAMK2 and CaN (Ppp3ca). Conversely, genes coding for the metabotropic glutamate receptor mGluR (Grm5) are expressed at higher levels in SD compared to LE rats (green-filled shapes), as are several genes for enzymes in this pathway, e.g., PKA (Prkag2), PP1 (Ppp1r3c), CAMK2(b), P(r)KC (delta, epsilon, iota and theta subunits), and MAPK1. Adapted from Ingenuity® System's database of canonical pathways for Synaptic Long-Term Potentiation. Where the biochemical annotation in the Ingenuity canonical pathway differs from the gene symbol used by Affymetrix (see & ), the Affymetrix gene symbol is included in parentheses.

Candidate Homo sapiens genes, from OCR of the figure and alias matching: GRIA1, PRKAG2, PPP3CA, PPP1R3C, CAMK2B, MAPK1
